Outer capsid protein VP4 (UniProt Q3ZK58, HMDBP14400); also called Hemagglutinin

Organism: Rotavirus A human/BEL/4106/2000 G3P11[14]
Specific function: Spike-forming protein that mediates virion attachment to the host epithelial cell receptors and plays a major role in cell penetration, determination of host range restriction and virulence. Rotavirus attachment and entry into the host cell probably involves multiple sequential contacts between the outer capsid proteins VP4 and VP7, and the cell receptors. It is subsequently lost, together with VP7, following virus entry into the host cell. Following entry into the host cell, low intracellular or intravesicular Ca(2+) concentration probably causes the calcium-stabilized VP7 trimers to dissociate from the virion. This step is probably necessary for the membrane-disrupting entry step and the release of VP4, which is locked onto the virion by VP7. During the virus exit from the host cell, VP4 seems to be required to target the newly formed virions to the host cell lipid rafts.Forms the spike 'foot' and 'body' and acts as a membrane permeabilization protein that mediates release of viral particles from endosomal compartments into the cytoplasm. During entry, the part of VP5* that protrudes from the virus folds back on itself and reorganizes from a local dimer to a trimer. This reorganization may be linked to membrane penetration by exposing VP5* hydrophobic region. In integrin-dependent strains, VP5* targets the integrin heterodimer ITGA2/ITGB1 for cell attachment.Forms the head of the spikes and mediates the recognition of specific host cell surface glycans. It is the viral hemagglutinin and an important target of neutralizing antibodies. In sialic acid-dependent strains, VP8* binds to host cell sialic acid, most probably a ganglioside, providing the initial contact. In some other strains, VP8* mediates the attachment to histo-blood group antigens (HBGAs) for viral entry.
Domains: Rota_VP4_MID (PF17477), VP4_helical (PF17478)

Gene Ontology:
Biological process: virion attachment to host cell; permeabilization of host organelle membrane involved in viral entry into host cell; viral entry via permeabilization of inner membrane
Cellular component: membrane; host cell plasma membrane; viral outer capsid; host cell endoplasmic reticulum-Golgi intermediate compartment; host cell rough endoplasmic reticulum; host cytoskeleton

References:
PMID 16571797